Pathway figure: miR-564 inhibits hepatocellular carcinoma cell proliferation and invasion by targeting the GRB2-ERK1/2-AKT axis
Paper: miR-564 inhibits hepatocellular carcinoma cell proliferation and invasion by targeting the GRB2-ERK1/2-AKT axis. Chaojie Liang, et al. Oncotarget. 2017 Dec 8;8(64):107543-107557. PMC5746087, F7
Text mining of the figure suggests these Homo sapiens genes: GRB2, ILK, PTEN, PDK1, CDC37, TSC1, BAD, MDM2, TSC2, RHEB, CTNNB1, NANOG, CCND1, MTOR, EIF4E
Text mining of the figure suggests these Mus musculus genes: Grb2, Ilk, Pten, Pdk1, ras, Cdc37, Tsc1, Bad, Mdm2, Tsc2, Rheb, Ctnnb1, Nanog, Ccnd1, Gdf15, Mtor, Eif4e, Cet1

Caption: . The GRB2 signaling pathway.
